Protein lipoylation via endogenous pathway in Cupriavidus metallidurans (strain ATCC 43123 / DSM 2839 / NBRC 102507 / CH34) (Ralstonia metallidurans)

Class: Protein modification

Sub-pathway: protein N(6)-(lipoyl)lysine from octanoyl-[acyl-carrier-protein]
Step 2 of 2: Lipoyl synthase, gene lipA (Rmet_0061), UniProt Q1LSC9, EC 2.8.1.8
  [[Fe-S] cluster scaffold protein carrying a second [4Fe-4S](2+) cluster] + N(6)-octanoyl-L-lysyl-[protein] + 2 oxidized [2Fe-2S]-[ferredoxin] + 2 S-adenosyl-L-methionine + 4 H(+) = [[Fe-S] cluster scaffold protein] + N(6)-[(R)-dihydrolipoyl]-L-lysyl-[protein] + 4 Fe(3+) + 2 hydrogen sulfide + 2 5'-deoxyadenosine + 2 L-methionine + 2 reduced [2Fe-2S]-[ferredoxin] [RHEA:16585]
  Cofactors: [4Fe-4S] cluster
  Location: Cytoplasm
  Function: Catalyzes the radical-mediated insertion of two sulfur atoms into the C-6 and C-8 positions of the octanoyl moiety bound to the lipoyl domains of lipoate-dependent enzymes, thereby converting the octanoylated domains into lipoylated derivatives.
  Evidence for the pathway: by sequence model
